MNXR178187: RXNQT-4392.d

Reaction: CMP + 1-oleoyl-2-hexadecanoyl-sn-glycero-3-phospho-(1'-sn-glycerol-3'-phosphate) = CDP-1-18:1(9Z)-2-16:0-glycerol + sn-glycerol 3-phosphate
Not balanced or not checked.
EC numbers: 2.7.8.5 (CDP-diacylglycerol--glycerol-3-phosphate 1-phosphatidyltransferase)

The same reaction in each source database:
- ModelSEED rxn28070 (RXNQT-4392.d): Glycerol-3-phosphate + CDP-1-18:1(9Z)-2-16:0-glycerol = CMP + H+ + phosphatidylglycerophosphate (1-18:1(9Z), 2-16:1)
- ModelSEED rxn28072 (RXNQT-4392.m): Glycerol-3-phosphate + CDP-1-18:1(9Z)-2-16:0-glycerol = CMP + H+ + phosphatidylglycerophosphate (1-18:1(9Z), 2-16:1)
